MNXR199876: reaction in the MetaNetX namespace

Reaction: CO2 (MNXM13) + a 4-saturated (2E)-enoyl-CoA (MNXM728526) + NADPH (MNXM738702) = a 2-carboxy-CoA (MNXM1562596) + NADP(+) (MNXM5)
Not balanced or not checked.
Compounds:
- CO2 (MNXM13; chebi:16526), CO2, charge 0, SMILES O=C=O
- a 4-saturated (2E)-enoyl-CoA (MNXM728526; chebi:85097), C25H35N7O17P3S*, charge -4, SMILES [*]C/C=C/C(=O)SCCNC(=O)CCNC(=O)[C@H](O)C(C)(C)COP(=O)([O-])OP(=O)([O-])OC[C@H]1O[C@@H](N2C=NC3=C2N=CN=C3N)[C@H](O)[C@@H]1OP(=O)([O-])[O-]
- NADPH (MNXM738702; chebi:57783), C21H26N7O17P3, charge -4, SMILES NC(=O)C1=CN([C@@H]2O[C@H](COP(=O)([O-])OP(=O)([O-])OC[C@H]3O[C@@H](N4C=NC5=C4N=CN=C5N)[C@H](OP(=O)([O-])[O-])[C@@H]3O)[C@@H](O)[C@H]2O)C=CC1
- a 2-carboxy-CoA (MNXM1562596; metacycM:2-Carboxy-Acyl-CoAs), C26H36N7O19P3S*, charge -5, SMILES [*]CCC(C(=O)[O-])C(=O)SCCNC(=O)CCNC(=O)[C@H](O)C(C)(C)COP(=O)([O-])OP(=O)([O-])OC[C@H]1O[C@@H](N2C=NC3=C2N=CN=C3N)[C@H](O)[C@@H]1OP(=O)([O-])[O-]
- NADP(+) (MNXM5; chebi:58349), C21H25N7O17P3, charge -3, SMILES NC(=O)C1=CC=C[N+]([C@@H]2O[C@H](COP(=O)([O-])OP(=O)([O-])OC[C@H]3O[C@@H](N4C=NC5=C4N=CN=C5N)[C@H](OP(=O)([O-])[O-])[C@@H]3O)[C@@H](O)[C@H]2O)=C1
EC numbers: 1.3.1

The same reaction in each source database:
- MetaCyc RXN-23204: a 2-carboxy-CoA + NADP+ <= a (2E)-2-enoyl-CoA + CO2 + NADPH
